The interplay between glucose, acetate, and choline metabolism
Metabolic positron emission tomography imaging of cancer: Pairing lipid metabolism with glycolysis. Sandi A Kwee, et al. World J Radiol. 2016 Nov 28;8(11):851-856. PMC5120244, F1

The interplay between glucose, acetate, and choline metabolism. By providing substrate for de-novo fatty acid synthesis, acetate metabolism may feed into phosphatidylcholine synthesis, explaining why tumors showing high uptake of 11C-acetate may also show increased uptake of radiolabeled choline on PET. Because acetyl-CoA produced from acetate may also serve as a substrate for the citric acid cycle and other pathways, it is possible that, for some cancers, 11C-acetate uptake may not always provide a consistent readout of tumor lipogenesis. The Kennedy pathway is an ATP-dependent pathway that may rely to varying degrees on glycolysis as a source of ATP. ATP: Adenosine triphosphate.
